A drug

[Properties]
Formula: C14H14ClNS. HCl
Exact mass: 299.0302
Mol weight: 300.25

[Efficacy]
Anticoagulant, Platelet aggregation inhibitor, Purinergic receptor P2Y12 antagonist

[Diseases]
Thrombotic thrombocytopenic purpura
Aplastic anemia

[Targets]
P2RY12

[Pathways of the targets]
Platelet activation (hsa04611)

[Interactions]
CYP inhibition: CYP2C19, CYP1A2, CYP2B6, CYP2D6

[Class]
Blood modifier agent
DG01950  Antithrombotic agent
DG01712  Antiplatelet agent
DG01808  Thienopyridine
DG01809  P2Y12 receptor antagonist
DG01808  Thienopyridine
Metabolizing enzyme inhibitor
DG01634  CYP1A2 inhibitor
DG02892  CYP2B6 inhibitor
DG01933  CYP2C19 inhibitor
DG01645  CYP2D6 inhibitor

The drug described above: Ticlopidine hydrochloride (JP18/USP)
KEGG drug D01028
Also called: Ticlid (TN)

[Classification]
Anatomical Therapeutic Chemical (ATC) classification > B BLOOD AND BLOOD FORMING ORGANS > B01 ANTITHROMBOTIC AGENTS > B01A ANTITHROMBOTIC AGENTS > B01AC Platelet aggregation inhibitors excl. heparin > B01AC05 Ticlopidine
USP drug classification > Blood Products and Modifiers > Platelet Modifying Agents > Adenosine Diphosphate P2Y12 Inhibitors > Ticlopidine
Therapeutic category of drugs in Japan > 3  Agents affecting metabolism > 33  Blood and body fluid agents > 339  Miscellaneous > 3399  Others
Drug groups > Blood modifier agent > DG01950  Antithrombotic agent > DG01712  Antiplatelet agent > DG01808  Thienopyridine > DG00156  Ticlopidine
Drug groups > Blood modifier agent > DG01809  P2Y12 receptor antagonist > DG01808  Thienopyridine > DG00156  Ticlopidine
Drug groups > Metabolizing enzyme inhibitor > DG01634  CYP1A2 inhibitor > DG00156  Ticlopidine
Drug groups > Metabolizing enzyme inhibitor > DG02892  CYP2B6 inhibitor > DG00156  Ticlopidine
Drug groups > Metabolizing enzyme inhibitor > DG01933  CYP2C19 inhibitor > DG00156  Ticlopidine
Drug groups > Metabolizing enzyme inhibitor > DG01645  CYP2D6 inhibitor > DG00156  Ticlopidine
Target-based classification of drugs > G Protein-coupled receptors > Rhodopsin family > Purine / pyrimidine > P2RY12
Drugs listed in the Japanese Pharmacopoeia > Chemicals
Drug metabolizing enzymes and transporters [br08309.html] > Drug metabolizing enzymes

[Comment]
Thienopyridine derivative
Therapeutic category: 3399
ATC code: B01AC05
Chemical structure group: DG00156
Product (DG00156): D01028<JP>

[Cross-references]
CAS: 53885-35-1
PubChem: 7848091
ChEBI: 9589
LigandBox: D01028
NIKKAJI: J281.040I
